One subsystem of Curated model of A. baumannii ATCC 19606 (BioModels MODEL2406250008), a genome-scale metabolic model of Acinetobacter baumannii ATCC 19606 = CIP 70.34 = JCM 6841: 1 reaction and 3 genes.

- NADH + Oxygen + H+ + 2-Fluorobenzoate <-> NAD+ + 6-Fluorocyclohexadiene-cis,cis-1,2-diol-1-carboxylate in the cytoplasm. 2-fluorobenzoate,NADH:oxygen oxidoreductase (1,2-hydroxylating) (EC 1.14.12.10), encoded by PROKKA_03468 and PROKKA_03467 and PROKKA_03469.

Genes: PROKKA_03468, PROKKA_03467, PROKKA_03469

Subsystem: Fluorobenzoate degradation; rn01120 Microbial metabolism in diverse environments; rn01220 Degradation of aromatic compounds